Reaction: S-adenosyl-L-methionine zwitterion (CHEBI:59789) => 1-aminocyclopropanecarboxylic acid zwitterion (CHEBI:58360) + 5'-S-methyl-5'-thioadenosine (CHEBI:17509) + hydron (CHEBI:15378)

Catalytic residues:
- Lys273 (Lys273 in PDB 1b8g chain A, CATH 3.40.640.10): covalent catalysis, proton shuttle (general acid/base)
- Ile232 (Ile232 in PDB 1b8g chain A, CATH 3.40.640.10): steric role
- Tyr145 (Tyr145 in PDB 1b8g chain A, CATH 3.40.640.10): activator, steric role
- Asp230 (Asp230 in PDB 1b8g chain A, CATH 3.40.640.10): electrostatic stabiliser

Mechanism proposal 1 (rating 3 of 3): The S-adenosyl-L-methionine substrate undergoes a transaldimination reaction with the Lysine bound PLP, resulting in the aldimine intermediate. The S-methyl-5'-thioadenosine is eliminated with concomitant cyclisation of the bound amino acid intermediate. The second transaldimination reaction between Lys and PLP results in the elimination of the cyclic product and regeneration of the enzyme's active site.
Step 1. 
References: (PMID:10610793)

The enzyme is 1-aminocyclopropane-1-carboxylate synthase (EC 4.4.1.14), M-CSA entry 418. Reference protein: ACS-1 (P37821) of Malus domestica (Apple) (Pyrus malus).
Catalyzes the formation of 1-aminocyclopropane-1-carboxylate, a direct precursor of ethylene in higher plants
